Ligand: zaprinast
Type: synthetic organic

Targets:
GPR35 [GPR35] (agonist, selective; pEC50 6.1; human; PMID 16934253)
GPR35 [Gpr35] (agonist, selective; pEC50 7.8; rat; PMID 16934253)
mitochondrial pyruvate carrier 1 like [MPC1L] (inhibitor, inhibition; pIC50 6.5; human; PMID 35278701)
mitochondrial pyruvate carrier 2 [MPC2] (inhibitor, inhibition; pIC50 6.5; human; PMID 35278701)
phosphodiesterase 5A [PDE5A] (inhibitor, inhibition, selective; pIC50 6.8; human; PMID 10385692)
phosphodiesterase 9A [PDE9A] (inhibitor, inhibition; pIC50 4.5; human; PMID 9624146)